Organism: Mus musculus

Ligands in cell-cell communication lists:
Fst (Follistatin): listed by OmniPath ligrecextra; inhibition; PMID 22037168, 7887917, 16198295, 17409095, 22267736, 24627466

Receptor: Inhba
Protein name: Inhibin beta A chain